A mathematical model

322. reaction322: KCaM_2_0 + pKCaM_1_1 => pKCaMcomplex_1_1_2_0
   rate = Neuron * k2CaMKon * KCaM_2_0 * pKCaM_1_1
323. reaction323: pKCaMcomplex_1_1_2_0 => KCaM_2_0 + pKCaM_1_1
   rate = Neuron * k2CaMKoff * pKCaMcomplex_1_1_2_0
324. reaction324: KCaM_2_1 + pKCaM_1_1 => pKCaMcomplex_1_1_2_1
   rate = Neuron * k2CaMKon * KCaM_2_1 * pKCaM_1_1
325. reaction325: pKCaMcomplex_1_1_2_1 => KCaM_2_1 + pKCaM_1_1
   rate = Neuron * k2CaMKoff * pKCaMcomplex_1_1_2_1
326. reaction326: KCaM_2_2 + pKCaM_1_1 => pKCaMcomplex_1_1_2_2
   rate = Neuron * k2CaMKon * KCaM_2_2 * pKCaM_1_1
327. reaction327: pKCaMcomplex_1_1_2_2 => KCaM_2_2 + pKCaM_1_1
   rate = Neuron * k2CaMKoff * pKCaMcomplex_1_1_2_2
328. reaction328: KCaM_0_0 + pKCaM_1_2 => pKCaMcomplex_1_2_0_0
   rate = Neuron * k2CaMKon * KCaM_0_0 * pKCaM_1_2
329. reaction329: pKCaMcomplex_1_2_0_0 => KCaM_0_0 + pKCaM_1_2
   rate = Neuron * k2CaMKoff * pKCaMcomplex_1_2_0_0
330. reaction330: KCaM_0_1 + pKCaM_1_2 => pKCaMcomplex_1_2_0_1
   rate = Neuron * k2CaMKon * KCaM_0_1 * pKCaM_1_2
331. reaction331: pKCaMcomplex_1_2_0_1 => KCaM_0_1 + pKCaM_1_2
   rate = Neuron * k2CaMKoff * pKCaMcomplex_1_2_0_1
332. reaction332: KCaM_0_2 + pKCaM_1_2 => pKCaMcomplex_1_2_0_2
   rate = Neuron * k2CaMKon * KCaM_0_2 * pKCaM_1_2
333. reaction333: pKCaMcomplex_1_2_0_2 => KCaM_0_2 + pKCaM_1_2
   rate = Neuron * k2CaMKoff * pKCaMcomplex_1_2_0_2
334. reaction334: KCaM_1_0 + pKCaM_1_2 => pKCaMcomplex_1_2_1_0
   rate = Neuron * k2CaMKon * KCaM_1_0 * pKCaM_1_2
335. reaction335: pKCaMcomplex_1_2_1_0 => KCaM_1_0 + pKCaM_1_2
   rate = Neuron * k2CaMKoff * pKCaMcomplex_1_2_1_0
336. reaction336: KCaM_1_1 + pKCaM_1_2 => pKCaMcomplex_1_2_1_1
   rate = Neuron * k2CaMKon * KCaM_1_1 * pKCaM_1_2
337. reaction337: pKCaMcomplex_1_2_1_1 => KCaM_1_1 + pKCaM_1_2
   rate = Neuron * k2CaMKoff * pKCaMcomplex_1_2_1_1
338. reaction338: KCaM_1_2 + pKCaM_1_2 => pKCaMcomplex_1_2_1_2
   rate = Neuron * k2CaMKon * KCaM_1_2 * pKCaM_1_2
339. reaction339: pKCaMcomplex_1_2_1_2 => KCaM_1_2 + pKCaM_1_2
   rate = Neuron * k2CaMKoff * pKCaMcomplex_1_2_1_2
340. reaction340: KCaM_2_0 + pKCaM_1_2 => pKCaMcomplex_1_2_2_0
   rate = Neuron * k2CaMKon * KCaM_2_0 * pKCaM_1_2
341. reaction341: pKCaMcomplex_1_2_2_0 => KCaM_2_0 + pKCaM_1_2
   rate = Neuron * k2CaMKoff * pKCaMcomplex_1_2_2_0
342. reaction342: KCaM_2_1 + pKCaM_1_2 => pKCaMcomplex_1_2_2_1
   rate = Neuron * k2CaMKon * KCaM_2_1 * pKCaM_1_2
343. reaction343: pKCaMcomplex_1_2_2_1 => KCaM_2_1 + pKCaM_1_2
   rate = Neuron * k2CaMKoff * pKCaMcomplex_1_2_2_1
344. reaction344: KCaM_2_2 + pKCaM_1_2 => pKCaMcomplex_1_2_2_2
   rate = Neuron * k2CaMKon * KCaM_2_2 * pKCaM_1_2
345. reaction345: pKCaMcomplex_1_2_2_2 => KCaM_2_2 + pKCaM_1_2
   rate = Neuron * k2CaMKoff * pKCaMcomplex_1_2_2_2
346. reaction346: KCaM_0_0 + pKCaM_2_0 => pKCaMcomplex_2_0_0_0
   rate = Neuron * k2CaMKon * KCaM_0_0 * pKCaM_2_0
347. reaction347: pKCaMcomplex_2_0_0_0 => KCaM_0_0 + pKCaM_2_0
   rate = Neuron * k2CaMKoff * pKCaMcomplex_2_0_0_0
348. reaction348: KCaM_0_1 + pKCaM_2_0 => pKCaMcomplex_2_0_0_1
   rate = Neuron * k2CaMKon * KCaM_0_1 * pKCaM_2_0
349. reaction349: pKCaMcomplex_2_0_0_1 => KCaM_0_1 + pKCaM_2_0
   rate = Neuron * k2CaMKoff * pKCaMcomplex_2_0_0_1
350. reaction350: KCaM_0_2 + pKCaM_2_0 => pKCaMcomplex_2_0_0_2
   rate = Neuron * k2CaMKon * KCaM_0_2 * pKCaM_2_0
351. reaction351: pKCaMcomplex_2_0_0_2 => KCaM_0_2 + pKCaM_2_0
   rate = Neuron * k2CaMKoff * pKCaMcomplex_2_0_0_2
352. reaction352: KCaM_1_0 + pKCaM_2_0 => pKCaMcomplex_2_0_1_0
   rate = Neuron * k2CaMKon * KCaM_1_0 * pKCaM_2_0
353. reaction353: pKCaMcomplex_2_0_1_0 => KCaM_1_0 + pKCaM_2_0
   rate = Neuron * k2CaMKoff * pKCaMcomplex_2_0_1_0
354. reaction354: KCaM_1_1 + pKCaM_2_0 => pKCaMcomplex_2_0_1_1
   rate = Neuron * k2CaMKon * KCaM_1_1 * pKCaM_2_0
355. reaction355: pKCaMcomplex_2_0_1_1 => KCaM_1_1 + pKCaM_2_0
   rate = Neuron * k2CaMKoff * pKCaMcomplex_2_0_1_1
356. reaction356: KCaM_1_2 + pKCaM_2_0 => pKCaMcomplex_2_0_1_2
   rate = Neuron * k2CaMKon * KCaM_1_2 * pKCaM_2_0
357. reaction357: pKCaMcomplex_2_0_1_2 => KCaM_1_2 + pKCaM_2_0
   rate = Neuron * k2CaMKoff * pKCaMcomplex_2_0_1_2
358. reaction358: KCaM_2_0 + pKCaM_2_0 => pKCaMcomplex_2_0_2_0
   rate = Neuron * k2CaMKon * KCaM_2_0 * pKCaM_2_0
359. reaction359: pKCaMcomplex_2_0_2_0 => KCaM_2_0 + pKCaM_2_0
   rate = Neuron * k2CaMKoff * pKCaMcomplex_2_0_2_0
360. reaction360: KCaM_2_1 + pKCaM_2_0 => pKCaMcomplex_2_0_2_1
   rate = Neuron * k2CaMKon * KCaM_2_1 * pKCaM_2_0
361. reaction361: pKCaMcomplex_2_0_2_1 => KCaM_2_1 + pKCaM_2_0
   rate = Neuron * k2CaMKoff * pKCaMcomplex_2_0_2_1
362. reaction362: KCaM_2_2 + pKCaM_2_0 => pKCaMcomplex_2_0_2_2
   rate = Neuron * k2CaMKon * KCaM_2_2 * pKCaM_2_0
363. reaction363: pKCaMcomplex_2_0_2_2 => KCaM_2_2 + pKCaM_2_0
   rate = Neuron * k2CaMKoff * pKCaMcomplex_2_0_2_2
364. reaction364: KCaM_0_0 + pKCaM_2_1 => pKCaMcomplex_2_1_0_0
   rate = Neuron * k2CaMKon * KCaM_0_0 * pKCaM_2_1
365. reaction365: pKCaMcomplex_2_1_0_0 => KCaM_0_0 + pKCaM_2_1
   rate = Neuron * k2CaMKoff * pKCaMcomplex_2_1_0_0
366. reaction366: KCaM_0_1 + pKCaM_2_1 => pKCaMcomplex_2_1_0_1
   rate = Neuron * k2CaMKon * KCaM_0_1 * pKCaM_2_1
367. reaction367: pKCaMcomplex_2_1_0_1 => KCaM_0_1 + pKCaM_2_1
   rate = Neuron * k2CaMKoff * pKCaMcomplex_2_1_0_1
368. reaction368: KCaM_0_2 + pKCaM_2_1 => pKCaMcomplex_2_1_0_2
   rate = Neuron * k2CaMKon * KCaM_0_2 * pKCaM_2_1
369. reaction369: pKCaMcomplex_2_1_0_2 => KCaM_0_2 + pKCaM_2_1
   rate = Neuron * k2CaMKoff * pKCaMcomplex_2_1_0_2
370. reaction370: KCaM_1_0 + pKCaM_2_1 => pKCaMcomplex_2_1_1_0
   rate = Neuron * k2CaMKon * KCaM_1_0 * pKCaM_2_1
371. reaction371: pKCaMcomplex_2_1_1_0 => KCaM_1_0 + pKCaM_2_1
   rate = Neuron * k2CaMKoff * pKCaMcomplex_2_1_1_0
372. reaction372: KCaM_1_1 + pKCaM_2_1 => pKCaMcomplex_2_1_1_1
   rate = Neuron * k2CaMKon * KCaM_1_1 * pKCaM_2_1
373. reaction373: pKCaMcomplex_2_1_1_1 => KCaM_1_1 + pKCaM_2_1
   rate = Neuron * k2CaMKoff * pKCaMcomplex_2_1_1_1
374. reaction374: KCaM_1_2 + pKCaM_2_1 => pKCaMcomplex_2_1_1_2
   rate = Neuron * k2CaMKon * KCaM_1_2 * pKCaM_2_1
375. reaction375: pKCaMcomplex_2_1_1_2 => KCaM_1_2 + pKCaM_2_1
   rate = Neuron * k2CaMKoff * pKCaMcomplex_2_1_1_2
376. reaction376: KCaM_2_0 + pKCaM_2_1 => pKCaMcomplex_2_1_2_0
   rate = Neuron * k2CaMKon * KCaM_2_0 * pKCaM_2_1
377. reaction377: pKCaMcomplex_2_1_2_0 => KCaM_2_0 + pKCaM_2_1
   rate = Neuron * k2CaMKoff * pKCaMcomplex_2_1_2_0
378. reaction378: KCaM_2_1 + pKCaM_2_1 => pKCaMcomplex_2_1_2_1
   rate = Neuron * k2CaMKon * KCaM_2_1 * pKCaM_2_1
379. reaction379: pKCaMcomplex_2_1_2_1 => KCaM_2_1 + pKCaM_2_1
   rate = Neuron * k2CaMKoff * pKCaMcomplex_2_1_2_1
380. reaction380: KCaM_2_2 + pKCaM_2_1 => pKCaMcomplex_2_1_2_2
   rate = Neuron * k2CaMKon * KCaM_2_2 * pKCaM_2_1
381. reaction381: pKCaMcomplex_2_1_2_2 => KCaM_2_2 + pKCaM_2_1
   rate = Neuron * k2CaMKoff * pKCaMcomplex_2_1_2_2
382. reaction382: KCaM_0_0 + pKCaM_2_2 => pKCaMcomplex_2_2_0_0
   rate = Neuron * k2CaMKon * KCaM_0_0 * pKCaM_2_2
383. reaction383: pKCaMcomplex_2_2_0_0 => KCaM_0_0 + pKCaM_2_2
   rate = Neuron * k2CaMKoff * pKCaMcomplex_2_2_0_0
384. reaction384: KCaM_0_1 + pKCaM_2_2 => pKCaMcomplex_2_2_0_1
   rate = Neuron * k2CaMKon * KCaM_0_1 * pKCaM_2_2
385. reaction385: pKCaMcomplex_2_2_0_1 => KCaM_0_1 + pKCaM_2_2
   rate = Neuron * k2CaMKoff * pKCaMcomplex_2_2_0_1
386. reaction386: KCaM_0_2 + pKCaM_2_2 => pKCaMcomplex_2_2_0_2
   rate = Neuron * k2CaMKon * KCaM_0_2 * pKCaM_2_2
387. reaction387: pKCaMcomplex_2_2_0_2 => KCaM_0_2 + pKCaM_2_2
   rate = Neuron * k2CaMKoff * pKCaMcomplex_2_2_0_2
388. reaction388: KCaM_1_0 + pKCaM_2_2 => pKCaMcomplex_2_2_1_0
   rate = Neuron * k2CaMKon * KCaM_1_0 * pKCaM_2_2
389. reaction389: pKCaMcomplex_2_2_1_0 => KCaM_1_0 + pKCaM_2_2
   rate = Neuron * k2CaMKoff * pKCaMcomplex_2_2_1_0
390. reaction390: KCaM_1_1 + pKCaM_2_2 => pKCaMcomplex_2_2_1_1
   rate = Neuron * k2CaMKon * KCaM_1_1 * pKCaM_2_2
391. reaction391: pKCaMcomplex_2_2_1_1 => KCaM_1_1 + pKCaM_2_2
   rate = Neuron * k2CaMKoff * pKCaMcomplex_2_2_1_1
392. reaction392: KCaM_1_2 + pKCaM_2_2 => pKCaMcomplex_2_2_1_2
   rate = Neuron * k2CaMKon * KCaM_1_2 * pKCaM_2_2
393. reaction393: pKCaMcomplex_2_2_1_2 => KCaM_1_2 + pKCaM_2_2
   rate = Neuron * k2CaMKoff * pKCaMcomplex_2_2_1_2
394. reaction394: KCaM_2_0 + pKCaM_2_2 => pKCaMcomplex_2_2_2_0
   rate = Neuron * k2CaMKon * KCaM_2_0 * pKCaM_2_2
395. reaction395: pKCaMcomplex_2_2_2_0 => KCaM_2_0 + pKCaM_2_2
   rate = Neuron * k2CaMKoff * pKCaMcomplex_2_2_2_0
396. reaction396: KCaM_2_1 + pKCaM_2_2 => pKCaMcomplex_2_2_2_1
   rate = Neuron * k2CaMKon * KCaM_2_1 * pKCaM_2_2
397. reaction397: pKCaMcomplex_2_2_2_1 => KCaM_2_1 + pKCaM_2_2
   rate = Neuron * k2CaMKoff * pKCaMcomplex_2_2_2_1
398. reaction398: KCaM_2_2 + pKCaM_2_2 => pKCaMcomplex_2_2_2_2
   rate = Neuron * k2CaMKon * KCaM_2_2 * pKCaM_2_2
399. reaction399: pKCaMcomplex_2_2_2_2 => KCaM_2_2 + pKCaM_2_2
   rate = Neuron * k2CaMKoff * pKCaMcomplex_2_2_2_2
400. reaction400: pKCaMcomplex_0_0_0_0 => 2 pKCaM_0_0
   rate = Neuron * kpCaM0 * pKCaMcomplex_0_0_0_0
401. reaction401: pKCaMcomplex_0_0_0_1 => pKCaM_0_0 + pKCaM_0_1
   rate = Neuron * kpCaM1N * pKCaMcomplex_0_0_0_1
402. reaction402: pKCaMcomplex_0_0_0_2 => pKCaM_0_0 + pKCaM_0_2
   rate = Neuron * kpCaM2N * pKCaMcomplex_0_0_0_2
403. reaction403: pKCaMcomplex_0_0_1_0 => pKCaM_0_0 + pKCaM_1_0
   rate = Neuron * kpCaM1C * pKCaMcomplex_0_0_1_0
404. reaction404: pKCaMcomplex_0_0_1_1 => pKCaM_0_0 + pKCaM_1_1
   rate = Neuron * kpCaM1C1N * pKCaMcomplex_0_0_1_1
405. reaction405: pKCaMcomplex_0_0_1_2 => pKCaM_0_0 + pKCaM_1_2
   rate = Neuron * kpCaM1C2N * pKCaMcomplex_0_0_1_2
406. reaction406: pKCaMcomplex_0_0_2_0 => pKCaM_0_0 + pKCaM_2_0
   rate = Neuron * kpCaM2C * pKCaMcomplex_0_0_2_0
407. reaction407: pKCaMcomplex_0_0_2_1 => pKCaM_0_0 + pKCaM_2_1
   rate = Neuron * kpCaM2C1N * pKCaMcomplex_0_0_2_1
408. reaction408: pKCaMcomplex_0_0_2_2 => pKCaM_0_0 + pKCaM_2_2
   rate = Neuron * kpCaM4 * pKCaMcomplex_0_0_2_2
409. reaction409: pKCaMcomplex_0_1_0_0 => pKCaM_0_0 + pKCaM_0_1
   rate = Neuron * kpCaM0 * pKCaMcomplex_0_1_0_0
410. reaction410: pKCaMcomplex_0_1_0_1 => 2 pKCaM_0_1
   rate = Neuron * kpCaM1N * pKCaMcomplex_0_1_0_1
411. reaction411: pKCaMcomplex_0_1_0_2 => pKCaM_0_1 + pKCaM_0_2
   rate = Neuron * kpCaM2N * pKCaMcomplex_0_1_0_2
412. reaction412: pKCaMcomplex_0_1_1_0 => pKCaM_0_1 + pKCaM_1_0
   rate = Neuron * kpCaM1C * pKCaMcomplex_0_1_1_0
413. reaction413: pKCaMcomplex_0_1_1_1 => pKCaM_0_1 + pKCaM_1_1
   rate = Neuron * kpCaM1C1N * pKCaMcomplex_0_1_1_1
414. reaction414: pKCaMcomplex_0_1_1_2 => pKCaM_0_1 + pKCaM_1_2
   rate = Neuron * kpCaM1C2N * pKCaMcomplex_0_1_1_2
415. reaction415: pKCaMcomplex_0_1_2_0 => pKCaM_0_1 + pKCaM_2_0
   rate = Neuron * kpCaM2C * pKCaMcomplex_0_1_2_0
416. reaction416: pKCaMcomplex_0_1_2_1 => pKCaM_0_1 + pKCaM_2_1
   rate = Neuron * kpCaM2C1N * pKCaMcomplex_0_1_2_1
417. reaction417: pKCaMcomplex_0_1_2_2 => pKCaM_0_1 + pKCaM_2_2
   rate = Neuron * kpCaM4 * pKCaMcomplex_0_1_2_2
418. reaction418: pKCaMcomplex_0_2_0_0 => pKCaM_0_0 + pKCaM_0_2
   rate = Neuron * kpCaM0 * pKCaMcomplex_0_2_0_0
419. reaction419: pKCaMcomplex_0_2_0_1 => pKCaM_0_1 + pKCaM_0_2
   rate = Neuron * kpCaM1N * pKCaMcomplex_0_2_0_1
420. reaction420: pKCaMcomplex_0_2_0_2 => 2 pKCaM_0_2
   rate = Neuron * kpCaM2N * pKCaMcomplex_0_2_0_2
421. reaction421: pKCaMcomplex_0_2_1_0 => pKCaM_0_2 + pKCaM_1_0
   rate = Neuron * kpCaM1C * pKCaMcomplex_0_2_1_0
422. reaction422: pKCaMcomplex_0_2_1_1 => pKCaM_0_2 + pKCaM_1_1
   rate = Neuron * kpCaM1C1N * pKCaMcomplex_0_2_1_1
423. reaction423: pKCaMcomplex_0_2_1_2 => pKCaM_0_2 + pKCaM_1_2
   rate = Neuron * kpCaM1C2N * pKCaMcomplex_0_2_1_2
424. reaction424: pKCaMcomplex_0_2_2_0 => pKCaM_0_2 + pKCaM_2_0
   rate = Neuron * kpCaM2C * pKCaMcomplex_0_2_2_0
425. reaction425: pKCaMcomplex_0_2_2_1 => pKCaM_0_2 + pKCaM_2_1
   rate = Neuron * kpCaM2C1N * pKCaMcomplex_0_2_2_1
426. reaction426: pKCaMcomplex_0_2_2_2 => pKCaM_0_2 + pKCaM_2_2
   rate = Neuron * kpCaM4 * pKCaMcomplex_0_2_2_2
427. reaction427: pKCaMcomplex_1_0_0_0 => pKCaM_0_0 + pKCaM_1_0
   rate = Neuron * kpCaM0 * pKCaMcomplex_1_0_0_0
428. reaction428: pKCaMcomplex_1_0_0_1 => pKCaM_0_1 + pKCaM_1_0
   rate = Neuron * kpCaM1N * pKCaMcomplex_1_0_0_1
429. reaction429: pKCaMcomplex_1_0_0_2 => pKCaM_0_2 + pKCaM_1_0
   rate = Neuron * kpCaM2N * pKCaMcomplex_1_0_0_2
430. reaction430: pKCaMcomplex_1_0_1_0 => 2 pKCaM_1_0
   rate = Neuron * kpCaM1C * pKCaMcomplex_1_0_1_0
431. reaction431: pKCaMcomplex_1_0_1_1 => pKCaM_1_0 + pKCaM_1_1
   rate = Neuron * kpCaM1C1N * pKCaMcomplex_1_0_1_1
432. reaction432: pKCaMcomplex_1_0_1_2 => pKCaM_1_0 + pKCaM_1_2
   rate = Neuron * kpCaM1C2N * pKCaMcomplex_1_0_1_2
433. reaction433: pKCaMcomplex_1_0_2_0 => pKCaM_1_0 + pKCaM_2_0
   rate = Neuron * kpCaM2C * pKCaMcomplex_1_0_2_0
434. reaction434: pKCaMcomplex_1_0_2_1 => pKCaM_1_0 + pKCaM_2_1
   rate = Neuron * kpCaM2C1N * pKCaMcomplex_1_0_2_1
435. reaction435: pKCaMcomplex_1_0_2_2 => pKCaM_1_0 + pKCaM_2_2
   rate = Neuron * kpCaM4 * pKCaMcomplex_1_0_2_2
436. reaction436: pKCaMcomplex_1_1_0_0 => pKCaM_0_0 + pKCaM_1_1
   rate = Neuron * kpCaM0 * pKCaMcomplex_1_1_0_0
437. reaction437: pKCaMcomplex_1_1_0_1 => pKCaM_0_1 + pKCaM_1_1
   rate = Neuron * kpCaM1N * pKCaMcomplex_1_1_0_1
438. reaction438: pKCaMcomplex_1_1_0_2 => pKCaM_0_2 + pKCaM_1_1
   rate = Neuron * kpCaM2N * pKCaMcomplex_1_1_0_2
439. reaction439: pKCaMcomplex_1_1_1_0 => pKCaM_1_0 + pKCaM_1_1
   rate = Neuron * kpCaM1C * pKCaMcomplex_1_1_1_0
440. reaction440: pKCaMcomplex_1_1_1_1 => 2 pKCaM_1_1
   rate = Neuron * kpCaM1C1N * pKCaMcomplex_1_1_1_1
441. reaction441: pKCaMcomplex_1_1_1_2 => pKCaM_1_1 + pKCaM_1_2
   rate = Neuron * kpCaM1C2N * pKCaMcomplex_1_1_1_2
442. reaction442: pKCaMcomplex_1_1_2_0 => pKCaM_1_1 + pKCaM_2_0
   rate = Neuron * kpCaM2C * pKCaMcomplex_1_1_2_0
443. reaction443: pKCaMcomplex_1_1_2_1 => pKCaM_1_1 + pKCaM_2_1
   rate = Neuron * kpCaM2C1N * pKCaMcomplex_1_1_2_1
444. reaction444: pKCaMcomplex_1_1_2_2 => pKCaM_1_1 + pKCaM_2_2
   rate = Neuron * kpCaM4 * pKCaMcomplex_1_1_2_2
445. reaction445: pKCaMcomplex_1_2_0_0 => pKCaM_0_0 + pKCaM_1_2
   rate = Neuron * kpCaM0 * pKCaMcomplex_1_2_0_0
446. reaction446: pKCaMcomplex_1_2_0_1 => pKCaM_0_1 + pKCaM_1_2
   rate = Neuron * kpCaM1N * pKCaMcomplex_1_2_0_1
447. reaction447: pKCaMcomplex_1_2_0_2 => pKCaM_0_2 + pKCaM_1_2
   rate = Neuron * kpCaM2N * pKCaMcomplex_1_2_0_2
448. reaction448: pKCaMcomplex_1_2_1_0 => pKCaM_1_0 + pKCaM_1_2
   rate = Neuron * kpCaM1C * pKCaMcomplex_1_2_1_0
449. reaction449: pKCaMcomplex_1_2_1_1 => pKCaM_1_1 + pKCaM_1_2
   rate = Neuron * kpCaM1C1N * pKCaMcomplex_1_2_1_1
450. reaction450: pKCaMcomplex_1_2_1_2 => 2 pKCaM_1_2
   rate = Neuron * kpCaM1C2N * pKCaMcomplex_1_2_1_2
451. reaction451: pKCaMcomplex_1_2_2_0 => pKCaM_1_2 + pKCaM_2_0
   rate = Neuron * kpCaM2C * pKCaMcomplex_1_2_2_0
452. reaction452: pKCaMcomplex_1_2_2_1 => pKCaM_1_2 + pKCaM_2_1
   rate = Neuron * kpCaM2C1N * pKCaMcomplex_1_2_2_1
453. reaction453: pKCaMcomplex_1_2_2_2 => pKCaM_1_2 + pKCaM_2_2
   rate = Neuron * kpCaM4 * pKCaMcomplex_1_2_2_2
454. reaction454: pKCaMcomplex_2_0_0_0 => pKCaM_0_0 + pKCaM_2_0
   rate = Neuron * kpCaM0 * pKCaMcomplex_2_0_0_0
455. reaction455: pKCaMcomplex_2_0_0_1 => pKCaM_0_1 + pKCaM_2_0
   rate = Neuron * kpCaM1N * pKCaMcomplex_2_0_0_1
456. reaction456: pKCaMcomplex_2_0_0_2 => pKCaM_0_2 + pKCaM_2_0
   rate = Neuron * kpCaM2N * pKCaMcomplex_2_0_0_2
457. reaction457: pKCaMcomplex_2_0_1_0 => pKCaM_1_0 + pKCaM_2_0
   rate = Neuron * kpCaM1C * pKCaMcomplex_2_0_1_0
458. reaction458: pKCaMcomplex_2_0_1_1 => pKCaM_1_1 + pKCaM_2_0
   rate = Neuron * kpCaM1C1N * pKCaMcomplex_2_0_1_1
459. reaction459: pKCaMcomplex_2_0_1_2 => pKCaM_1_2 + pKCaM_2_0
   rate = Neuron * kpCaM1C2N * pKCaMcomplex_2_0_1_2
460. reaction460: pKCaMcomplex_2_0_2_0 => 2 pKCaM_2_0
   rate = Neuron * kpCaM2C * pKCaMcomplex_2_0_2_0
461. reaction461: pKCaMcomplex_2_0_2_1 => pKCaM_2_0 + pKCaM_2_1
   rate = Neuron * kpCaM2C1N * pKCaMcomplex_2_0_2_1
462. reaction462: pKCaMcomplex_2_0_2_2 => pKCaM_2_0 + pKCaM_2_2
   rate = Neuron * kpCaM4 * pKCaMcomplex_2_0_2_2
463. reaction463: pKCaMcomplex_2_1_0_0 => pKCaM_0_0 + pKCaM_2_1
   rate = Neuron * kpCaM0 * pKCaMcomplex_2_1_0_0
464. reaction464: pKCaMcomplex_2_1_0_1 => pKCaM_0_1 + pKCaM_2_1
   rate = Neuron * kpCaM1N * pKCaMcomplex_2_1_0_1
465. reaction465: pKCaMcomplex_2_1_0_2 => pKCaM_0_2 + pKCaM_2_1
   rate = Neuron * kpCaM2N * pKCaMcomplex_2_1_0_2
466. reaction466: pKCaMcomplex_2_1_1_0 => pKCaM_1_0 + pKCaM_2_1
   rate = Neuron * kpCaM1C * pKCaMcomplex_2_1_1_0
467. reaction467: pKCaMcomplex_2_1_1_1 => pKCaM_1_1 + pKCaM_2_1
   rate = Neuron * kpCaM1C1N * pKCaMcomplex_2_1_1_1
468. reaction468: pKCaMcomplex_2_1_1_2 => pKCaM_1_2 + pKCaM_2_1
   rate = Neuron * kpCaM1C2N * pKCaMcomplex_2_1_1_2
469. reaction469: pKCaMcomplex_2_1_2_0 => pKCaM_2_0 + pKCaM_2_1
   rate = Neuron * kpCaM2C * pKCaMcomplex_2_1_2_0
470. reaction470: pKCaMcomplex_2_1_2_1 => 2 pKCaM_2_1
   rate = Neuron * kpCaM2C1N * pKCaMcomplex_2_1_2_1
471. reaction471: pKCaMcomplex_2_1_2_2 => pKCaM_2_1 + pKCaM_2_2
   rate = Neuron * kpCaM4 * pKCaMcomplex_2_1_2_2
472. reaction472: pKCaMcomplex_2_2_0_0 => pKCaM_0_0 + pKCaM_2_2
   rate = Neuron * kpCaM0 * pKCaMcomplex_2_2_0_0
473. reaction473: pKCaMcomplex_2_2_0_1 => pKCaM_0_1 + pKCaM_2_2
   rate = Neuron * kpCaM1N * pKCaMcomplex_2_2_0_1
474. reaction474: pKCaMcomplex_2_2_0_2 => pKCaM_0_2 + pKCaM_2_2
   rate = Neuron * kpCaM2N * pKCaMcomplex_2_2_0_2
475. reaction475: pKCaMcomplex_2_2_1_0 => pKCaM_1_0 + pKCaM_2_2
   rate = Neuron * kpCaM1C * pKCaMcomplex_2_2_1_0
476. reaction476: pKCaMcomplex_2_2_1_1 => pKCaM_1_1 + pKCaM_2_2
   rate = Neuron * kpCaM1C1N * pKCaMcomplex_2_2_1_1
477. reaction477: pKCaMcomplex_2_2_1_2 => pKCaM_1_2 + pKCaM_2_2
   rate = Neuron * kpCaM1C2N * pKCaMcomplex_2_2_1_2
478. reaction478: pKCaMcomplex_2_2_2_0 => pKCaM_2_0 + pKCaM_2_2
   rate = Neuron * kpCaM2C * pKCaMcomplex_2_2_2_0
479. reaction479: pKCaMcomplex_2_2_2_1 => pKCaM_2_1 + pKCaM_2_2
   rate = Neuron * kpCaM2C1N * pKCaMcomplex_2_2_2_1
480. reaction480: pKCaMcomplex_2_2_2_2 => 2 pKCaM_2_2
   rate = Neuron * kpCaM4 * pKCaMcomplex_2_2_2_2

Rules and equations
- KCaM2C_tot = KCaM_2_0 + KCaMcomplex_0_0_2_0 + KCaMcomplex_2_0_2_2 + KCaMcomplex_2_0_2_1 + KCaMcomplex_0_1_2_0 + KCaMcomplex_0_2_2_0 + KCaMcomplex_1_0_2_0 + KCaMcomplex_1_1_2_0 + KCaMcomplex_1_2_2_0 + 2 * KCaMcomplex_2_0_2_0

Parameters
k1Con = 4; k1Coff = 40; k2Con = 10; k2Coff = 9.25; k1Non = 100; k1Noff = 2500; k2Non = 150; k2Noff = 750; kK1Con = 44; kK1Coff = 33; kK2Con = 44; kK2Coff = 2.7
kK1Non = 75; kK1Noff = 300; kK2Non = 76; kK2Noff = 33; kCaM0on = 0.0038; kCaM0off = 5.5; kCaM1Con = 0.059; kCaM1Coff = 6.8; kCaM2Con = 0.92; kCaM2Coff = 6.8; kCaM2C1Non = 5.2; kCaM2C1Noff = 3.8
kCaM1C1Non = 3.3; kCaM1C1Noff = 3.4; kCaM4on = 30; kCaM4off = 1.7; kCaM1Non = 0.022; kCaM1Noff = 3.1; kCaM1C2Non = 1.9; kCaM1C2Noff = 1.9; kCaM2Non = 0.1; kCaM2Noff = 1.7; k2CaMKon = 50; k2CaMKoff = 60
kpCaM0 = 0; kpCaM1C = 0.032; kpCaM2C = 0.064; kpCaM2C1N = 0.124; kpCaM1C1N = 0.094; kpCaM4 = 0.96; kpCaM1N = 0.06; kpCaM1C2N = 0.154; kpCaM2N = 0.12; caminit = 30; ckinit = 80; cainit = 100

This is Pepke2010_Full_Ca2/CaM_mCaMKII (BioModels MODEL1001150000).

Publication: PMID 20168991

This the full model from the article:
A dynamic model of interactions of Ca2+, calmodulin, and catalytic subunits of Ca2+/calmodulin-dependent protein kinase II.
Pepke S, Kinzer-Ursem T, Mihalas S, Kennedy MB. PLoS Comput Biol 2010 Feb 12;6(2):e1000675. PMID: 20168991 , doi: 10.1371/journal.pcbi.1000675 ;
Abstract:
During the acquisition of memories, influx of Ca2+ into the postsynaptic spine through the pores of activated N-methyl-D-aspartate-type glutamate receptors triggers processes that change the strength of excitatory synapses. The pattern of Ca2+influx during the first few seconds of activity is interpreted within the Ca2+-dependent signaling network such that synaptic strength is eventually either potentiated or depressed. Many of the critical signaling enzymes that control synaptic plasticity,including Ca2+/calmodulin-dependent protein kinase II (CaMKII), are regulated by calmodulin, a small protein that can bindup to 4 Ca2+ ions. As a first step toward clarifying how the Ca2+-signaling network decides between potentiation or depression, we have created a kinetic model of the interactions of Ca2+, calmodulin, and CaMKII that represents our best understanding of the dynamics of these interactions under conditions that resemble those in a postsynaptic spine. We constrained parameters of the model from data in the literature, or from our own measurements, and then predicted time courses of activation and autophosphorylation of CaMKII under a variety of conditions. Simulations showed that species of calmodulin with fewer than four bound Ca2+ play a significant role in activation of CaMKII in the physiological regime,supporting the notion that processing of Ca2+ signals in a spine involves competition among target enzymes for binding to unsaturated species of CaM in an environment in which the concentration of Ca2+ is fluctuating rapidly. Indeed, we showed that dependence of activation on the frequency of Ca2+ transients arises from the kinetics of interaction of fluctuating Ca2+with calmodulin/CaMKII complexes. We used parameter sensitivity analysis to identify which parameters will be most beneficial to measure more carefully to improve the accuracy of predictions. This model provides a quantitative base from which to build more complex dynamic models of postsynaptic signal transduction during learning.
The nomenclature of the different Calmodulin forms in th emodel differs from the description in the article. The C and N terminal Ca 2+ binding sites are described by the numbers at each species name, with the first entry indicating the number of Ca 2+ ions bound to the C and the second the ones bound on the N terminal sites. In complexes with two CaM, the four numbers at the end indicate _C_N_C_N.
For example: CaM1N2C in the article is CaM_2_1 in the model, CaM4 is CaM_2_2 and KCaMcomplex_0_1_1_2 stands for CaMKII bound to CaM1C and CaM2N1C .
This is a Systems Biology Markup Language (SBML) file, originally generated by MathSBML 2.9.0 [8-Oct-2008] 15-Jan-2010 13:13:32 (GMT-07:60). SBML is a form of XML, and most XML files will not display properly in an internet browser. To view the contents of an XML file use the "Page Source" or equivalent button on you browser. (part 3 of 3)